ModelSEED model template for Gram-positive bacteria, version 7. Each reaction is followed by the functional roles that bring it into a model.

3-Hydroxy-3-(4-methylpent-3-en-1-yl)glutaryl-CoA <=> H2O + Isohexenyl-glutaconyl-CoA (rxn02496; conditional)
ATP + H2CO3 + Geranoyl-CoA => ADP + Phosphate + H+ + Isohexenyl-glutaconyl-CoA (rxn02497; conditional)
  requires: DNA ligase (ATP) (EC 6.5.1.1)
NADP + Geraniol <=> NADPH + H+ + Geranial (rxn02557; conditional)
H2O + NAD + Geranial <=> NADH + 2 H+ + Geranic acid (rxn07875; conditional)
NADP + Nerol <=> NADPH + H+ + Neral (rxn07872; conditional)
Neral <=> Geranial (rxn07888; gapfilling)
NADP + beta-Citronellol <=> NADPH + H+ + (R)-(+)-Citronellal (rxn07873; conditional)
H2O + NAD + (R)-(+)-Citronellal <=> NADH + 2 H+ + Citronellate (rxn07876; conditional)
ATP + CoA + Citronellate => PPi + AMP + Citronellyl-CoA (rxn07877; conditional)
NADP + (-)-Citronellol <=> NADPH + H+ + (S)-(-)-Citronellal (rxn07874; conditional)
H2O + NAD + (S)-(-)-Citronellal <=> NADH + 2 H+ + Citronellate (rxn07885; conditional)
3-Hydroxy-3-(4-methylpent-3-en-1-yl)glutaryl-CoA <=> Acetate + 7-Methyl-3-oxo-6-octenoyl-CoA (rxn07879; conditional)
  requires: Hydroxymethylglutaryl-CoA lyase (EC 4.1.3.4)
CoA + 7-Methyl-3-oxo-6-octenoyl-CoA <=> Acetyl-CoA + 5-Methylhex-4-enoyl-CoA (rxn07880; conditional)
CoA + 5-Methyl-3-oxo-4-hexenoyl-CoA <=> Acetyl-CoA + H+ + Dimethylacryloyl-CoA (rxn07884; conditional)
FAD + H+ + 5-Methylhex-4-enoyl-CoA <=> FADH2 + (2E)-5-Methylhexa-2,4-dienoyl-CoA (rxn07881; conditional)
H2O + (2E)-5-Methylhexa-2,4-dienoyl-CoA <=> 3-Hydroxy-5-methylhex-4-enoyl-CoA (rxn07882; conditional)
NAD + 3-Hydroxy-5-methylhex-4-enoyl-CoA <=> NADH + H+ + 5-Methyl-3-oxo-4-hexenoyl-CoA (rxn07883; conditional)
CoA + 2 H+ + Geranic acid <=> H2O + trans-Geranyl-CoA (rxn07886; conditional)
trans-Geranyl-CoA <=> Geranoyl-CoA (rxn07887; conditional)

The pathway above is Geraniol degradation.